Text mining of the figure suggests these Danio rerio genes: fgfr2, hunk, myh7, snai2, stat3, hspa1b, gclc, txnb, fgfr3, ugt1ab, abhd4, celf2
Text mining of the figure suggests these Homo sapiens genes: EMILIN2, FGFR2, EN1, GSTA1, HUNK, MYH7, NFE2L2, AHR, APP, SLC22A7, NBEA, SNAI2, MPO, STAT3, LDB1, HSPA1B, HSPA1A, THBS1, TIMP2, GCLC, TXN, FGFR3, ABHD4, CELF2, ANXA1

Caption: BaP effects on the expression of BaP marker genes and genes involved in the AHR signaling pathway. IPA revealed that BaP exposure in zebrafish during early development altered the expression of known marker genes of BaP exposure, including cyp1a1, cyp1a2, cyp1b1, and nqo1. AHR was predicted to be activated by BaP and influence the expression of AHR-responsive genes, including cyp1a1, cyp1a2, cyp1b1, cyp3a4, gsta1, gsta5, and nqo1. Full color version available online
Paper: Transcriptomic Changes in Zebrafish Embryos and Larvae Following Benzo[a]pyrene Exposure. Xiefan Fang, et al. Toxicol Sci. 2015 Aug;146(2):395-411. PMC4607752, F5
Pathway figure: BaP effects on the expression of BaP marker genes and genes involved in the AHR signaling pathway
